nicotinate-nucleotide diphosphorylase (carboxylating)
Rhea reaction RHEA:12733

Enzyme classification: EC 2.4.2.19, nicotinate-nucleotide diphosphorylase (carboxylating)
Equation: nicotinate beta-D-ribonucleotide + CO2 + diphosphate = quinolinate + 5-phospho-alpha-D-ribose 1-diphosphate + 2 H(+)
Left side:
- nicotinate beta-D-ribonucleotide [nicotinate D-ribonucleotide(2−)]: CHEBI:57502; formula C11H12NO9P, charge -2; SMILES O=C([O-])c1ccc[n+]([C@@H]2O[C@H](COP(=O)([O-])[O-])[C@@H](O)[C@H]2O)c1
- CO2 [carbon dioxide]: CHEBI:16526; formula CO2, charge 0; SMILES O=C=O
- diphosphate [diphosphate(3−)]: CHEBI:33019; formula HO7P2, charge -3; SMILES O=P([O-])([O-])OP(=O)([O-])O
Right side:
- quinolinate [quinolinate(2−)]: CHEBI:29959; formula C7H3NO4, charge -2; SMILES O=C([O-])c1cccnc1C(=O)[O-]
- 5-phospho-alpha-D-ribose 1-diphosphate [5-O-phosphonato-α-D-ribofuranosyl diphosphate(5−)]: CHEBI:58017; formula C5H8O14P3, charge -5; SMILES O=P([O-])([O-])OC[C@H]1O[C@H](OP(=O)([O-])OP(=O)([O-])[O-])[C@H](O)[C@@H]1O
- 2 x H(+) [hydron]: CHEBI:15378; formula H, charge 1; SMILES [H+]
Reaction SMILES (left to right): O=C([O-])C1=CC=C[N+]([C@@H]2O[C@H](COP(=O)([O-])[O-])[C@@H](O)[C@H]2O)=C1.O=C=O.O=P([O-])([O-])OP(=O)([O-])O>>O=C([O-])C1=CC=CN=C1C(=O)[O-].O=P([O-])([O-])OC[C@H]1O[C@H](OP(=O)([O-])OP(=O)([O-])[O-])[C@H](O)[C@@H]1O.[H+].[H+]
Status: approved, chemically balanced.
Gene Ontology function: GO:0004514 nicotinate-nucleotide diphosphorylase (carboxylating) activity
Cross-references: M-CSA M0008; EcoCyc QUINOPRIBOTRANS-RXN; MetaCyc QUINOPRIBOTRANS-RXN; Reactome R-HSA-197268.6; KEGG R03348

Enzymes curated in Swiss-Prot (30 proteins, 26 organisms):
- Arabidopsis thaliana (Mouse-ear cress): QPT, Nicotinate-nucleotide pyrophosphorylase [carboxylating], chloroplastic (Q9ZU32; physiological direction right-to-left; experimental; PMID:16698895)
- Escherichia coli (strain K12): nadC, Nicotinate-nucleotide pyrophosphorylase [carboxylating] (P30011; physiological direction right-to-left; experimental; PMID:8561507)
- Homo sapiens (Human): QPRT, Nicotinate-nucleotide pyrophosphorylase [carboxylating] (Q15274; experimental; PMID:17868694, PMID:24038671, PMID:9473669)
- Saccharomyces cerevisiae (strain ATCC 204508 / S288c) (Baker's yeast): BNA6, Nicotinate-nucleotide pyrophosphorylase [carboxylating] (P43619; experimental; PMID:12062417)
- Archaeoglobus fulgidus (strain ATCC 49558 / DSM 4304 / JCM 9628 / NBRC 100126 / VC-16): nadC, Probable nicotinate-nucleotide pyrophosphorylase [carboxylating] (O28439)
- Bacillus subtilis (strain 168): nadC, Probable nicotinate-nucleotide pyrophosphorylase [carboxylating] (P39666)
- Bos taurus (Bovine): QPRT, Nicotinate-nucleotide pyrophosphorylase [carboxylating] (Q3T063; by similarity)
- Dictyostelium discoideum (Social amoeba): qprt, Nicotinate-nucleotide pyrophosphorylase [carboxylating] (Q75JX0; by similarity)
- Helicobacter pylori (strain ATCC 700392 / 26695) (Campylobacter pylori): nadC, Probable nicotinate-nucleotide pyrophosphorylase [carboxylating] (O25909)
- Helicobacter pylori (strain J99 / ATCC 700824) (Campylobacter pylori J99): nadC, Probable nicotinate-nucleotide pyrophosphorylase [carboxylating] (Q9ZJN2)
- Methanocaldococcus jannaschii (strain ATCC 43067 / DSM 2661 / JAL-1 / JCM 10045 / NBRC 100440) (Methanococcus jannaschii): nadC, Probable nicotinate-nucleotide pyrophosphorylase [carboxylating] (Q57916)
- Methanothermobacter thermautotrophicus (strain ATCC 29096 / DSM 1053 / JCM 10044 / NBRC 100330 / Delta H) (Methanobacterium thermoautotrophicum): nadC, Probable nicotinate-nucleotide pyrophosphorylase [carboxylating] (O27860)
- Mus musculus (Mouse): Qprt, Nicotinate-nucleotide pyrophosphorylase [carboxylating] (Q91X91; by similarity)
- Mycobacterium leprae (strain TN): nadC, Nicotinate-nucleotide pyrophosphorylase [carboxylating] (P46714)
- Mycobacterium tuberculosis (strain ATCC 25618 / H37Rv): nadC, Nicotinate-nucleotide pyrophosphorylase [carboxylating] (P9WJJ7; curator inference; PMID:9862811)
- Mycobacterium tuberculosis (strain CDC 1551 / Oshkosh): nadC, Nicotinate-nucleotide pyrophosphorylase [carboxylating] (P9WJJ6)
- Nematostella vectensis (Starlet sea anemone): qprt, Nicotinate-nucleotide pyrophosphorylase [carboxylating] (A7SG73; by similarity)
- Nicotiana glauca (Glaucous tobacco) (Tree tobacco): QPT2, Quinolinate phosphoribosyltransferase [decarboxylating] 2, mitochondrial (B2RFS9; physiological direction right-to-left; curator inference; PMID:22525250); QPT1, Quinolinate phosphoribosyltransferase [decarboxylating] 1 (B2RFT0; physiological direction right-to-left; curator inference; PMID:22525250)
- Nicotiana tabacum (Common tobacco): QPT2b, Quinolinate phosphoribosyltransferase [decarboxylating] 2b, mitochondrial (A0A1S4CL59; physiological direction right-to-left; curator inference; PMID:22525250, PMID:23953973, PMID:25582664); QPT1a, Quinolinate phosphoribosyltransferase [decarboxylating] 1a (A0A1S4D475; physiological direction right-to-left; curator inference; PMID:23953973, PMID:25582664); QPT1b, Quinolinate phosphoribosyltransferase [decarboxylating] 1b (A0A1S4DF18; physiological direction right-to-left; curator inference; PMID:23953973, PMID:25582664); QPT2a, Quinolinate phosphoribosyltransferase [decarboxylating] 2a, mitochondrial (A0A1S4DFD3; physiological direction right-to-left; curator inference; PMID:22525250, PMID:23953973, PMID:25582664)
- Oryza sativa subsp. japonica (Rice): Os09g0553600, Nicotinate-nucleotide pyrophosphorylase [carboxylating], chloroplastic (Q0IZS0)
- Pseudomonas aeruginosa (strain ATCC 15692 / DSM 22644 / CIP 104116 / JCM 14847 / LMG 12228 / 1C / PRS 101 / PAO1): nadC, Nicotinate-nucleotide pyrophosphorylase [carboxylating] (P30819)
- Rattus norvegicus (Rat): Qprt, Nicotinate-nucleotide pyrophosphorylase [carboxylating] (Q5I0M2; by similarity)
- Rhodospirillum rubrum: nadC, Probable nicotinate-nucleotide pyrophosphorylase [carboxylating] (P77938)
- Salmonella typhimurium (strain LT2 / SGSC1412 / ATCC 700720): nadC, Nicotinate-nucleotide pyrophosphorylase [carboxylating] (P30012)
- Sus scrofa (Pig): QPRT, Nicotinate-nucleotide pyrophosphorylase [carboxylating] (I3LK75; by similarity)
- Synechocystis sp. (strain ATCC 27184 / PCC 6803 / Kazusa): nadC, Probable nicotinate-nucleotide pyrophosphorylase [carboxylating] (P74301)

Literature: PMID:11876660, PMID:16419067, PMID:17868694
